Reactions and enzymes of one metabolic pathway
1. 2,6-dinitrotoluene + NADH + O2 = 3-methyl-4-nitrocatechol + nitrite + NAD+
   enzyme: nitroarene dioxygenase (EC 1.14.12.23); 2,4-dinitrotoluene dioxygenase (EC 1.14.12.24)
   note: natural substrates
   ids: MetaCyc RXN-8825; BRENDA BS433161
2. 3-methyl-4-nitrocatechol + dioxygen = H+ + 2-hydroxy-5-nitro-6-oxohepta-2,4-dienoate
   enzyme: no enzyme assigned
   note: natural substrates
   ids: MetaCyc RXN-8826
3. 2-hydroxy-5-nitro-6-oxohepta-2,4-dienoate + H2O = H+ + 2-hydroxy-5-nitropenta-2,4-dienoate + acetate
   enzyme: no enzyme assigned
   note: natural substrates
   ids: MetaCyc RXN-8827
Gene names in square brackets are Swiss-Prot proteins with that EC number.

Pathway: 2,6-dinitrotoluene degradation (MetaCyc pathway; reactions matched in BKMS-react)